Organism: Frankia casuarinae (strain DSM 45818 / CECT 9043 / HFP020203 / CcI3)

Sub-pathway: succinate from succinyl-CoA (ligase route)
Step 1 of 1: Succinate--CoA ligase [ADP-forming] subunit beta, gene sucC (Francci3_0651), UniProt Q2JFA7, EC 6.2.1.5
  succinyl-CoA + ADP + phosphate => succinate + ATP + CoA [RHEA:17661]
  succinyl-CoA + GDP + phosphate => GTP + succinate + CoA [RHEA:22120]
  Cofactors: Mg(2+)
  Evidence for the pathway: by sequence model

Pathway: tricarboxylic acid cycle (carbohydrate metabolism) in Frankia casuarinae (strain DSM 45818 / CECT 9043 / HFP020203 / CcI3).
